Pathway figure: Design of an FBP-based plant biosensor
Paper: Advances in luminescence-based tracing technologies: applications and future perspectives. Siyuan Sun, et al. Biodes Res. 2026 Mar;8(1). PMC13109339, F4

Caption: Design of an FBP-based plant biosensor. The FBP was engineered into plants through genetic circuits incorporating effecter-responsive circuits, coupled with signal amplification systems for enhanced detection sensitivity. This biosensor enables real-time monitoring of environmental stressors, including pathogens and heavy metals (Cd, Pb, Hg). Abbreviations: FBP, fungal bioluminescence pathway; Cd, cadmium; Pb, lead; Hg, mercury
